S4a-S4a:C1a+*-*+O1d:C1a+O3c+O3c-C1a+O1d+O1d
KEGG reaction class RC03080 (atom-type changes at the reaction centre, the different atoms and the matched atoms)

[Substrate-product pairs]
* Dimethyl sulfone / Methanesulfonic acid

[Reactions]
* Dimethyl sulfone + 2 Reduced FMN + 2 Oxygen <=> Methanesulfonic acid + Formaldehyde + 2 FMN + 2 H2O (R10203)
